Curated chemical-gene interactions, Comparative Toxicogenomics Database (part 3 of 72)
Organism: Homo sapiens

- [Air Pollutants results in increased abundance of the compound] which results in increased expression of ADAMTS8 mRNA (PMID 37586242)
- [Air Pollutants results in increased abundance of the compound] which results in increased expression of ADAMTSL2 mRNA (PMID 37586242)
- [Air Pollutants results in increased abundance of the compound analog] which results in decreased expression of ADAMTSL4 mRNA (PMID 38156290)
- [Air Pollutants results in increased abundance of the compound] which results in decreased expression of ADAMTSL4 mRNA (PMID 38156290)
- [Air Pollutants results in increased abundance of the compound] which results in decreased expression of ADAMTSL5 mRNA (PMID 38200189)
- [Air Pollutants results in increased abundance of the compound] which results in increased expression of ADAMTSL5 mRNA (PMID 38156290)
- [[Gasoline co-treated with 1-Butanol] results in increased abundance of [the compound co-treated with Polycyclic Aromatic Hydrocarbons]] which results in increased expression of ADAP1 mRNA (PMID 29432896)
- [[Gasoline co-treated with Ethanol] results in increased abundance of [the compound co-treated with Polycyclic Aromatic Hydrocarbons]] which results in increased expression of ADAP1 mRNA (PMID 29432896)
- [Gasoline results in increased abundance of [the compound co-treated with Polycyclic Aromatic Hydrocarbons]] which results in increased expression of ADAP1 mRNA (PMID 29432896)
- [Air Pollutants results in increased abundance of the compound] which results in increased expression of ADCK1 mRNA (PMID 38156290)
- [Air Pollutants results in increased abundance of the compound] which results in decreased expression of ADCK2 mRNA (PMID 37586242)
- [Air Pollutants results in increased abundance of [the compound co-treated with Nitrogen Dioxide]] which affects the expression of ADCY3 mRNA (PMID 35091019)
- [Air Pollutants results in increased abundance of the compound] which results in increased expression of ADCY4 mRNA (PMID 37586242)
- [Air Pollutants results in increased abundance of the compound] which results in increased expression of ADCY7 mRNA (PMID 38156290)
- [Air Pollutants results in increased abundance of the compound] which results in increased expression of ADCY8 mRNA (PMID 37586242)
- [Gasoline results in increased abundance of [the compound co-treated with Polycyclic Aromatic Hydrocarbons]] which results in increased expression of ADD1 mRNA (PMID 29432896)
- [Air Pollutants results in increased abundance of the compound] which results in decreased expression of ADD3 mRNA (PMID 37586242, 38156290)
- [Air Pollutants results in increased abundance of the compound] which results in increased expression of ADGRB1 mRNA (PMID 37586242)
- [Air Pollutants results in increased abundance of the compound] which results in decreased expression of ADGRB2 mRNA (PMID 38156290)
- [Air Pollutants results in increased abundance of the compound analog] which results in decreased expression of ADGRE5 mRNA (PMID 38156290)
- [Air Pollutants results in increased abundance of the compound] which results in decreased expression of ADGRE5 mRNA (PMID 37586242, 38156290)
- [Air Pollutants results in increased abundance of the compound analog] which results in increased expression of ADGRF1 mRNA (PMID 38156290)
- [Air Pollutants results in increased abundance of the compound] which results in increased expression of ADGRF1 mRNA (PMID 38156290)
- [Air Pollutants results in increased abundance of the compound analog] which results in increased expression of ADGRF4 mRNA (PMID 38156290)
- [Air Pollutants results in increased abundance of the compound] which results in increased expression of ADGRF4 mRNA (PMID 38156290)
- [[Gasoline co-treated with 1-Butanol] results in increased abundance of [the compound co-treated with Polycyclic Aromatic Hydrocarbons]] which results in increased expression of ADGRG1 mRNA (PMID 29432896)
- [[Gasoline co-treated with Ethanol] results in increased abundance of [the compound co-treated with Polycyclic Aromatic Hydrocarbons]] which results in increased expression of ADGRG1 mRNA (PMID 29432896)
- [[Gasoline co-treated with isobutyl alcohol] results in increased abundance of [the compound co-treated with Polycyclic Aromatic Hydrocarbons]] which results in increased expression of ADGRG1 mRNA (PMID 29432896)
- [Gasoline results in increased abundance of [the compound co-treated with Polycyclic Aromatic Hydrocarbons]] which results in increased expression of ADGRG1 mRNA (PMID 29432896)
- [Vehicle Emissions results in increased abundance of the compound] which affects the expression of ADGRG1 mRNA (PMID 36877189)
- [Air Pollutants results in increased abundance of the compound] which results in decreased expression of ADGRG2 mRNA (PMID 37586242)
- [Air Pollutants results in increased abundance of the compound] which results in increased expression of ADGRL1-AS1 mRNA (PMID 38156290)
- [Air Pollutants results in increased abundance of the compound] which results in decreased expression of ADGRL2 mRNA (PMID 38156290)
- [Air Pollutants results in increased abundance of the compound] which results in decreased expression of ADGRL4 mRNA (PMID 37586242)
- [Air Pollutants results in increased abundance of the compound] which results in decreased expression of ADH1B mRNA (PMID 38156290)
- [Air Pollutants results in increased abundance of the compound] which affects the expression of ADH4 mRNA (PMID 35091019)
- [Air Pollutants results in increased abundance of the compound] which results in decreased expression of ADH5 mRNA (PMID 37586242)
- [Air Pollutants results in increased abundance of the compound] which results in increased expression of ADIPOR1 mRNA (PMID 38200189)
- [[Vehicle Emissions results in increased abundance of Air Pollutants] which results in increased abundance of the compound] which results in increased expression of ADIPOR1 mRNA (PMID 29980036)
- [Air Pollutants results in increased abundance of the compound] which results in decreased expression of ADIPOR2 mRNA (PMID 37586242)
- [[Gasoline co-treated with 1-Butanol] results in increased abundance of [the compound co-treated with Polycyclic Aromatic Hydrocarbons]] which results in increased expression of ADIRF mRNA (PMID 29432896)
- [[Gasoline co-treated with Ethanol] results in increased abundance of [the compound co-treated with Polycyclic Aromatic Hydrocarbons]] which results in increased expression of ADIRF mRNA (PMID 29432896)
- [[Gasoline co-treated with isobutyl alcohol] results in increased abundance of [the compound co-treated with Polycyclic Aromatic Hydrocarbons]] which results in increased expression of ADIRF mRNA (PMID 29432896)
- [Gasoline results in increased abundance of [the compound co-treated with Polycyclic Aromatic Hydrocarbons]] which results in increased expression of ADIRF mRNA (PMID 29432896)
- [Air Pollutants results in increased abundance of the compound] which results in decreased expression of ADK mRNA (PMID 37586242)
- [Air Pollutants results in increased abundance of the compound] which results in decreased expression of ADM mRNA (PMID 36685853)
- oxidized-L-alpha-1-palmitoyl-2-arachidonoyl-sn-glycero-3-phosphorylcholine promotes the reaction [the compound affects the expression of ADM mRNA] (PMID 17655762)
- the compound promotes the reaction [oxidized-L-alpha-1-palmitoyl-2-arachidonoyl-sn-glycero-3-phosphorylcholine affects the expression of ADM mRNA] (PMID 17655762)
- [Vehicle Emissions results in increased abundance of the compound] which results in increased expression of ADM mRNA (PMID 36877189)
- [Air Pollutants results in increased abundance of the compound analog] which results in increased expression of ADM2 mRNA (PMID 38156290)
- [Air Pollutants results in increased abundance of the compound] which results in increased expression of ADM2 mRNA (PMID 38156290)
- [Gasoline results in increased abundance of [the compound co-treated with Polycyclic Aromatic Hydrocarbons]] which results in increased expression of ADM2 mRNA (PMID 29432896)
- [Vehicle Emissions results in increased abundance of the compound] which results in increased expression of ADNP mRNA (PMID 36877189)
- [Air Pollutants results in increased abundance of the compound] which results in decreased expression of ADO mRNA (PMID 37586242)
- [[Gasoline co-treated with 1-Butanol] results in increased abundance of [the compound co-treated with Polycyclic Aromatic Hydrocarbons]] which results in increased expression of ADORA2B mRNA (PMID 29432896)
- [[Gasoline co-treated with isobutyl alcohol] results in increased abundance of [the compound co-treated with Polycyclic Aromatic Hydrocarbons]] which results in decreased expression of ADORA2B mRNA (PMID 29432896)
- [Gasoline results in increased abundance of [the compound co-treated with Polycyclic Aromatic Hydrocarbons]] which results in increased expression of ADORA2B mRNA (PMID 29432896)
- [Air Pollutants results in increased abundance of the compound analog] which results in increased expression of ADPRH mRNA (PMID 38156290)
- [Air Pollutants results in increased abundance of the compound] which results in decreased expression of ADPRM mRNA (PMID 37586242)
- [Air Pollutants results in increased abundance of the compound] which results in increased expression of ADPRM mRNA (PMID 38156290)
- [Air Pollutants results in increased abundance of the compound] which results in decreased expression of ADPRS mRNA (PMID 37586242)
- [Air Pollutants results in increased abundance of the compound analog] which results in decreased expression of ADRA1B mRNA (PMID 38156290)
- [Air Pollutants results in increased abundance of the compound] which results in decreased expression of ADRA1B mRNA (PMID 38156290)
- [Air Pollutants results in increased abundance of the compound] which results in increased expression of ADRA2B mRNA (PMID 37586242)
- [Air Pollutants results in increased abundance of the compound] which results in increased expression of ADRA2C mRNA (PMID 37586242)
- [the compound co-treated with Methylene Chloride] results in decreased expression of ADRB1 mRNA (PMID 30503853)
- [the compound co-treated with n-hexane] results in decreased expression of ADRB1 mRNA (PMID 30503853)
- ADRB2 protein inhibits the reaction [the compound results in decreased expression of BCL2 protein] (PMID 30986742)
- ADRB2 protein inhibits the reaction [the compound results in decreased phosphorylation of AKT1 protein] (PMID 30986742)
- ADRB2 protein inhibits the reaction [the compound results in increased expression of BAX protein] (PMID 30986742)
- ADRB2 protein inhibits the reaction [the compound results in increased expression of TP53 protein] (PMID 30986742)
- [Air Pollutants results in increased abundance of the compound analog] which results in decreased expression of ADRB2 mRNA (PMID 38156290)
- [Air Pollutants results in increased abundance of the compound] which results in decreased expression of ADRB2 mRNA (PMID 38156290)
- Azacitidine inhibits the reaction [the compound results in decreased expression of ADRB2 mRNA] (PMID 30986742)
- [the compound co-treated with n-hexane] results in decreased expression of ADRB2 mRNA (PMID 30503853)
- the compound inhibits the reaction [ADRB2 protein results in increased phosphorylation of AKT1 protein] (PMID 30986742)
- [[Gasoline co-treated with 1-Butanol] results in increased abundance of [the compound co-treated with Polycyclic Aromatic Hydrocarbons]] which results in increased expression of ADRM1 mRNA (PMID 29432896)
- oxidized-L-alpha-1-palmitoyl-2-arachidonoyl-sn-glycero-3-phosphorylcholine promotes the reaction [the compound affects the expression of ADRM1 mRNA] (PMID 17655762)
- the compound promotes the reaction [oxidized-L-alpha-1-palmitoyl-2-arachidonoyl-sn-glycero-3-phosphorylcholine affects the expression of ADRM1 mRNA] (PMID 17655762)
- [Air Pollutants results in increased abundance of the compound] which results in decreased expression of ADSL mRNA (PMID 37586242)
- [Air Pollutants results in increased abundance of the compound analog] which results in increased expression of ADTRP mRNA (PMID 38156290)
- [Air Pollutants results in increased abundance of the compound] which results in increased expression of ADTRP mRNA (PMID 38156290)
- [Air Pollutants results in increased abundance of the compound] which results in decreased expression of AEBP2 mRNA (PMID 37586242)
- [Air Pollutants results in increased abundance of the compound analog] which results in increased expression of AEN mRNA (PMID 38156290)
- [Air Pollutants results in increased abundance of the compound] which results in increased expression of AEN mRNA (PMID 38156290)
- [Air Pollutants results in increased abundance of the compound] which results in decreased expression of AFAP1 mRNA (PMID 37586242, 38156290)
- [[Gasoline co-treated with 1-Butanol] results in increased abundance of [the compound co-treated with Polycyclic Aromatic Hydrocarbons]] which results in decreased expression of AFAP1 mRNA (PMID 29432896)
- [Gasoline results in increased abundance of [the compound co-treated with Polycyclic Aromatic Hydrocarbons]] which results in decreased expression of AFAP1 mRNA (PMID 29432896)
- [Air Pollutants results in increased abundance of the compound] which results in increased expression of AFDN mRNA (PMID 37586242)
- [Air Pollutants results in increased abundance of the compound] which results in increased expression of AFF1 mRNA (PMID 37586242)
- [Air Pollutants results in increased abundance of the compound] which results in increased expression of AFF3 mRNA (PMID 37586242)
- [Air Pollutants results in increased abundance of the compound] which results in increased expression of AFF4 mRNA (PMID 37586242)
- [Air Pollutants results in increased abundance of the compound] which results in decreased expression of AFG3L2 mRNA (PMID 37586242)
- [Vehicle Emissions results in increased abundance of the compound] which affects the expression of AFTPH mRNA (PMID 36877189)
- [Air Pollutants results in increased abundance of the compound] which results in decreased expression of AGA mRNA (PMID 37586242)
- [Air Pollutants results in increased abundance of the compound] which results in increased expression of AGAP2 mRNA (PMID 37586242)
- 2-methyl-2H-pyrazole-3-carboxylic acid (2-methyl-4-o-tolylazophenyl)amide inhibits the reaction [the compound results in increased expression of AGAP3 mRNA] (PMID 28655636)
- [Air Pollutants results in increased abundance of the compound] which results in increased expression of AGER mRNA (PMID 37586242)
- [Air Pollutants results in increased abundance of the compound] which results in decreased expression of AGGF1 mRNA (PMID 37586242)
- [Air Pollutants results in increased abundance of the compound] which results in decreased expression of AGL mRNA (PMID 37586242)
- [Vehicle Emissions results in increased abundance of the compound] which results in decreased expression of AGL mRNA (PMID 36877189)
- [Air Pollutants results in increased abundance of the compound] which results in increased expression of AGMAT mRNA (PMID 38156290)
- [[Gasoline co-treated with 1-Butanol] results in increased abundance of [the compound co-treated with Polycyclic Aromatic Hydrocarbons]] which results in increased expression of AGPAT2 mRNA (PMID 29432896)
- [[Gasoline co-treated with Ethanol] results in increased abundance of [the compound co-treated with Polycyclic Aromatic Hydrocarbons]] which results in increased expression of AGPAT2 mRNA (PMID 29432896)
- [Gasoline results in increased abundance of [the compound co-treated with Polycyclic Aromatic Hydrocarbons]] which results in increased expression of AGPAT2 mRNA (PMID 29432896)
- [Vehicle Emissions results in increased abundance of the compound] which results in decreased expression of AGPAT3 mRNA (PMID 36877189)
- [Air Pollutants results in increased abundance of the compound] which results in decreased expression of AGPAT5 mRNA (PMID 37586242)
- [Air Pollutants results in increased abundance of the compound] which results in decreased expression of AGPS mRNA (PMID 37586242)
- [Air Pollutants results in increased abundance of the compound analog] which results in decreased expression of AGR2 mRNA (PMID 38156290)
- [Air Pollutants results in increased abundance of the compound] which results in increased expression of AGR2 mRNA (PMID 38156290)
- [Air Pollutants results in increased abundance of the compound] which results in increased expression of AGR3 mRNA (PMID 37586242)
- [Air Pollutants results in increased abundance of the compound analog] which results in decreased expression of AGRN mRNA (PMID 38156290)
- [Air Pollutants results in increased abundance of the compound] which results in increased expression of AGRN mRNA (PMID 37586242)
- [[Gasoline co-treated with 1-Butanol] results in increased abundance of [the compound co-treated with Polycyclic Aromatic Hydrocarbons]] which results in increased expression of AGRN mRNA (PMID 29432896)
- [Vehicle Emissions results in increased abundance of the compound] which affects the expression of AGTPBP1 mRNA (PMID 36877189)
- AGTR1 gene SNP affects the susceptibility to [Vehicle Emissions results in increased abundance of the compound] (PMID 26599707)
- [[Gasoline co-treated with Ethanol] results in increased abundance of [the compound co-treated with Polycyclic Aromatic Hydrocarbons]] which results in increased expression of AGTRAP mRNA (PMID 29432896)
- [Air Pollutants results in increased abundance of the compound] which results in decreased expression of AHDC1 mRNA (PMID 38156290)
- [Air Pollutants results in increased abundance of the compound] which results in increased expression of AHDC1 mRNA (PMID 37586242)
- [Air Pollutants results in increased abundance of the compound analog] which results in decreased expression of AHNAK mRNA (PMID 38156290)
- [Air Pollutants results in increased abundance of the compound] which results in decreased expression of AHNAK mRNA (PMID 38156290)
- [Air Pollutants results in increased abundance of the compound] which results in increased expression of AHNAK mRNA (PMID 37586242)
- [Air Pollutants results in increased abundance of the compound analog] which results in decreased expression of AHNAK2 mRNA (PMID 38156290)
- [Air Pollutants results in increased abundance of the compound] which results in decreased expression of AHNAK2 mRNA (PMID 38156290)
- [[Gasoline co-treated with isobutyl alcohol] results in increased abundance of [the compound co-treated with Polycyclic Aromatic Hydrocarbons]] which results in decreased expression of AHNAK2 mRNA (PMID 29432896)
- 6-hydroxy-2,5,7,8-tetramethylchroman-2-carboxylic acid inhibits the reaction [the compound results in increased activity of AHR protein] (PMID 29724254)
- Acetylcysteine inhibits the reaction [[Vehicle Emissions results in increased abundance of the compound] which results in increased expression of and affects the localization of AHR protein] (PMID 31551408)
- AHR gene mutant form promotes the reaction [ethyl 6-(N-(2-chloro-4-fluorophenyl)sulfamoyl)cyclohex-1-ene-1-carboxylate inhibits the reaction [[[Air Pollutants results in increased abundance of the compound] which results in increased abundance of Polycyclic Aromatic Hydrocarbons] which results in increased expression of IL33 mRNA]] (PMID 35527008)
- AHR mRNA promotes the reaction [the compound results in increased expression of ARTN] (PMID 27869817)
- AHR protein affects the reaction [[Vehicle Emissions results in increased abundance of the compound] which results in increased activity of GLB1 protein] (PMID 31551408)
- AHR protein promotes the reaction [the compound results in increased expression of CYP1A1 mRNA] (PMID 26160521, 28351761)
- AHR protein promotes the reaction [the compound results in increased expression of IL24 mRNA] (PMID 28351761)
- [Air Pollutants results in increased abundance of the compound analog] which results in decreased expression of AHR mRNA (PMID 38156290)
- [Air Pollutants results in increased abundance of the compound] which results in decreased expression of AHR mRNA (PMID 29843032, 37586242, 38156290)
- [Air Pollutants results in increased abundance of the compound] which results in increased expression of AHR mRNA (PMID 38950846)
- MIR375 mutant form inhibits the reaction [the compound results in decreased expression of AHR mRNA] (PMID 23455502)
- Oleic Acid inhibits the reaction [the compound affects the localization of AHR protein] (PMID 38456238)
- [Vehicle Emissions results in increased abundance of the compound] which results in increased expression of and affects the localization of AHR protein (PMID 31551408)
- [Air Pollutants results in increased abundance of the compound] which results in decreased methylation of AHRR gene (PMID 31060609)
- [Air Pollutants results in increased abundance of the compound] which results in decreased expression of AIDA mRNA (PMID 37586242)
- [[Gasoline co-treated with 1-Butanol] results in increased abundance of [the compound co-treated with Polycyclic Aromatic Hydrocarbons]] which results in increased expression of AIF1L mRNA (PMID 29432896)
- [Air Pollutants results in increased abundance of the compound analog] which results in increased expression of AIFM2 mRNA (PMID 38156290)
- [Air Pollutants results in increased abundance of the compound] which results in increased expression of AIFM2 mRNA (PMID 38156290)
- 2-methyl-2H-pyrazole-3-carboxylic acid (2-methyl-4-o-tolylazophenyl)amide inhibits the reaction [the compound results in increased expression of AIG1 mRNA] (PMID 28655636)
- [Vehicle Emissions results in increased abundance of the compound] which results in increased expression of AIG1 mRNA (PMID 36877189)
- [Air Pollutants results in increased abundance of the compound] which results in decreased expression of AIMP1 mRNA (PMID 37586242)
- [Vehicle Emissions results in increased abundance of the compound] which results in increased expression of AIMP1 mRNA (PMID 36877189)
- [Air Pollutants results in increased abundance of the compound] which results in decreased expression of AIMP2 mRNA (PMID 37586242)
- [Air Pollutants results in increased abundance of the compound] which results in decreased expression of AIRIM mRNA (PMID 37586242)
- [Air Pollutants results in increased abundance of the compound] which results in increased expression of AIRIM mRNA (PMID 38156290)
- [Air Pollutants results in increased abundance of the compound] which results in increased expression of AJM1 mRNA (PMID 37586242)
- [Air Pollutants results in increased abundance of the compound] which results in decreased expression of AJUBA mRNA (PMID 37586242, 38156290)
- [Vehicle Emissions results in increased abundance of the compound] which results in decreased expression of AK1 mRNA (PMID 36877189)
- [Air Pollutants results in increased abundance of the compound] which results in decreased expression of AK3 mRNA (PMID 37586242)
- [[Vehicle Emissions results in increased abundance of Air Pollutants] which results in increased abundance of the compound] which results in increased expression of AK3 mRNA (PMID 29980036)
- [Air Pollutants results in increased abundance of the compound analog] which results in decreased expression of AK4 mRNA (PMID 38156290)
- [Air Pollutants results in increased abundance of the compound] which results in decreased expression of AK4 mRNA (PMID 38156290)
- [Vehicle Emissions results in increased abundance of the compound] which results in increased expression of AKAP1 mRNA (PMID 36877189)
- [Air Pollutants results in increased abundance of the compound] which results in decreased expression of AKAP11 mRNA (PMID 37586242)
- [Air Pollutants results in increased abundance of the compound] which results in decreased expression of AKAP12 mRNA (PMID 37586242)
- [[Gasoline co-treated with 1-Butanol] results in increased abundance of [the compound co-treated with Polycyclic Aromatic Hydrocarbons]] which results in increased expression of AKAP12 mRNA (PMID 29432896)
- [[Gasoline co-treated with isobutyl alcohol] results in increased abundance of [the compound co-treated with Polycyclic Aromatic Hydrocarbons]] which results in increased expression of AKAP12 mRNA (PMID 29432896)
- [Gasoline results in increased abundance of [the compound co-treated with Polycyclic Aromatic Hydrocarbons]] which results in increased expression of AKAP12 mRNA (PMID 29432896)
- oxidized-L-alpha-1-palmitoyl-2-arachidonoyl-sn-glycero-3-phosphorylcholine promotes the reaction [the compound affects the expression of AKAP17A mRNA] (PMID 17655762)
- the compound promotes the reaction [oxidized-L-alpha-1-palmitoyl-2-arachidonoyl-sn-glycero-3-phosphorylcholine affects the expression of AKAP17A mRNA] (PMID 17655762)
- [Air Pollutants results in increased abundance of the compound] which results in increased expression of AKAP6 mRNA (PMID 37586242)
- [Vehicle Emissions results in increased abundance of the compound] which results in increased expression of AKAP9 mRNA (PMID 36877189)
- [Air Pollutants results in increased abundance of the compound] which results in decreased expression of AKIP1 mRNA (PMID 37586242)
- [Air Pollutants results in increased abundance of the compound analog] which results in increased expression of AKNA mRNA (PMID 38156290)
- [Air Pollutants results in increased abundance of the compound] which results in increased expression of AKNA mRNA (PMID 38156290)
- [Vehicle Emissions results in increased abundance of the compound] which results in increased expression of AKNA mRNA (PMID 36877189)
- [Air Pollutants results in increased abundance of the compound analog] which results in decreased expression of AKR1B10 mRNA (PMID 38156290)
- [Air Pollutants results in increased abundance of the compound] which results in decreased expression of AKR1B10 mRNA (PMID 38156290)
- [Air Pollutants results in increased abundance of the compound] which results in increased expression of AKR1B10 mRNA (PMID 37586242)
- [Air Pollutants results in increased abundance of the compound analog] which results in increased expression of AKR1C1 mRNA (PMID 38156290)
- [Air Pollutants results in increased abundance of the compound] which results in increased expression of AKR1C1 mRNA (PMID 37586242, 38156290)
- [the compound co-treated with Benzo(a)pyrene] results in increased expression of AKR1C1 mRNA (PMID 17612574)
- [the compound co-treated with dibenzo(a,l)pyrene] results in increased expression of AKR1C1 mRNA (PMID 17612574)
- [Air Pollutants results in increased abundance of the compound analog] which results in increased expression of AKR1C2 mRNA (PMID 38156290)
- [Air Pollutants results in increased abundance of the compound] which results in increased expression of AKR1C2 mRNA (PMID 38156290)
- [the compound co-treated with Benzo(a)pyrene] results in increased expression of AKR1C2 mRNA (PMID 17612574)
- [the compound co-treated with dibenzo(a,l)pyrene] results in increased expression of AKR1C2 mRNA (PMID 17612574)
- [Vehicle Emissions results in increased abundance of the compound] which results in increased expression of AKR1C2 mRNA (PMID 38156290)
- [Air Pollutants results in increased abundance of the compound] which results in increased expression of AKR1C3 mRNA (PMID 38156290)
- [[Gasoline co-treated with 1-Butanol] results in increased abundance of [the compound co-treated with Polycyclic Aromatic Hydrocarbons]] which results in increased expression of AKR1C3 mRNA (PMID 29432896)
- [[Gasoline co-treated with Ethanol] results in increased abundance of [the compound co-treated with Polycyclic Aromatic Hydrocarbons]] which results in increased expression of AKR1C3 mRNA (PMID 29432896)
- oxidized-L-alpha-1-palmitoyl-2-arachidonoyl-sn-glycero-3-phosphorylcholine promotes the reaction [the compound affects the expression of AKR1C3 mRNA] (PMID 17655762)
- [the compound co-treated with Benzo(a)pyrene] results in increased expression of AKR1C3 mRNA (PMID 17612574)
- [the compound co-treated with dibenzo(a,l)pyrene] results in increased expression of AKR1C3 mRNA (PMID 17612574)
- the compound promotes the reaction [oxidized-L-alpha-1-palmitoyl-2-arachidonoyl-sn-glycero-3-phosphorylcholine affects the expression of AKR1C3 mRNA] (PMID 17655762)
- [Vehicle Emissions results in increased abundance of the compound] which results in increased expression of AKR1C3 mRNA (PMID 38156290)
- [[Gasoline co-treated with 1-Butanol] results in increased abundance of [the compound co-treated with Polycyclic Aromatic Hydrocarbons]] which results in decreased expression of AKR1D1 mRNA (PMID 29432896)
- [Air Pollutants results in increased abundance of the compound] which results in decreased expression of AKR7A2 mRNA (PMID 37586242)
- 2-(4-morpholinyl)-8-phenyl-4H-1-benzopyran-4-one inhibits the reaction [the compound results in increased phosphorylation of AKT1 protein] (PMID 26942697, 27295300)
- Acetylcysteine inhibits the reaction [the compound results in increased phosphorylation of AKT1 protein] (PMID 22867088, 26942697, 32745510)
- [Air Pollutants results in increased abundance of the compound] which results in increased expression of AKT1 mRNA (PMID 36442402)
- [[Gasoline co-treated with 1-Butanol] results in increased abundance of [the compound co-treated with Polycyclic Aromatic Hydrocarbons]] which results in increased expression of AKT1 mRNA (PMID 29432896)
- [[Gasoline co-treated with Ethanol] results in increased abundance of [the compound co-treated with Polycyclic Aromatic Hydrocarbons]] which results in increased expression of AKT1 mRNA (PMID 29432896)
- GSTM1 mutant form promotes the reaction [the compound results in increased phosphorylation of AKT1 protein] (PMID 22867088)
- leupeptin inhibits the reaction [the compound results in increased phosphorylation of AKT1 protein] (PMID 21818627)
- NSC 23766 inhibits the reaction [the compound results in increased phosphorylation of AKT1 protein] (PMID 31018152)

Compound: Particulate Matter (MeSH D052638)
